MNXR185157: reaction in the MetaNetX namespace

Reaction: CMP + CPD-7188 = CMP-N-acetyl-beta-neuraminate + a ganglioside GA1 (d18:1(4E))
Not balanced or not checked.
Compounds:
- CMP (MNXM1103302; chebi:60377), C9H12N3O8P, charge -2, SMILES NC1=NC(=O)N([C@@H]2O[C@H](COP(=O)([O-])[O-])[C@@H](O)[C@H]2O)C=C1
- CPD-7188 (MNXM727105; seedM:cpd24743), C56H95N3O31*, charge -1, SMILES [*]C(=O)N[C@@H](CO[C@@H]1O[C@H](CO)[C@@H](O[C@@H]2O[C@H](CO)[C@H](O[C@@H]3O[C@H](CO)[C@H](O)[C@H](O[C@@H]4O[C@H](CO)[C@H](O)[C@H](O)[C@H]4O)[C@H]3NC(C)=O)[C@H](O[C@]3(C(=O)[O-])C[C@H](O)[C@@H](NC(C)=O)[C@H]([C@H](O)[C@H](O)CO)O3)[C@H]2O)[C@H](O)[C@H]1O)[C@H](O)/C=C/CCCCCCCCCCCCC
- CMP-N-acetyl-beta-neuraminate (MNXM1103953; chebi:57812), C20H29N4O16P, charge -2, SMILES CC(=O)N[C@H]1[C@H]([C@H](O)[C@H](O)CO)O[C@](OP(=O)([O-])OC[C@H]2O[C@@H](N3C=CC(N)=NC3=O)[C@H](O)[C@@H]2O)(C(=O)[O-])C[C@@H]1O
- a ganglioside GA1 (d18:1(4E)) (MNXM1104127; chebi:27938), C45H79N2O23*, charge 0, SMILES [*]C(=O)N[C@@H](CO[C@@H]1O[C@H](CO)[C@@H](O[C@@H]2O[C@H](CO)[C@H](O[C@@H]3O[C@H](CO)[C@H](O)[C@H](O[C@@H]4O[C@H](CO)[C@H](O)[C@H](O)[C@H]4O)[C@H]3NC(C)=O)[C@H](O)[C@H]2O)[C@H](O)[C@H]1O)[C@H](O)/C=C/CCCCCCCCCCCCC

The same reaction in each source database:
- ModelSEED rxn43446: CMP-N-acetylneuraminate + CPD-19631 = CMP + H+ + CPD-7188
